18-Hydroxycorticosterone (cpd00827) in ModelSEED biochemistry

formula C21H30O5, charge 0, mass 362.0; SMILES C[C@]12CCC(=O)C=C1CC[C@@H]1[C@@H]2[C@@H](O)C[C@]2(CO)[C@@H](C(=O)CO)CC[C@@H]12; InChIKey HFSXHZZDNDGLQN-ZVIOFETBSA-N

Synonyms: 11-hydroxy-17-(2-hydroxyacetyl)-13-(hydroxymethyl)-10-methyl-1,2,6,7,8,9,10,11,12,13,14,15,16,17-tetradecahydrocyclopenta[a]phenanthren-3-one; 11beta,18,21-trihydroxypregn-4-ene-3,20-dione

KEGG C01124; MetaCyc 18-HYDROXYCORTICOSTERONE; ChEBI 16485

Formed in:
- O2 + Corticosterone + Reduced adrenodoxin <=> H2O + 18-Hydroxycorticosterone + Oxidized adrenodoxin (rxn06351, EC 1.14.15.4, 1.14.15.5)
- O2 + 2 H+ + Corticosterone + Reduced-ferredoxins <=> H2O + 18-Hydroxycorticosterone + Oxidized-ferredoxins (rxn19326, EC 1.14.15.5)
- NADPH + O2 + H+ + Corticosterone => H2O + NADP + 18-Hydroxycorticosterone (rxn26989, EC 1.14.15.5)
- O2 + 2 H+ + Corticosterone + 2 Reduced adrenodoxin <=> H2O + 18-Hydroxycorticosterone + 2 Oxidized adrenodoxin (rxn48717)
Consumed in:
- 18-Hydroxycorticosterone + A <=> 2 H+ + Aldosterone + AH2 (rxn06352)
- O2 + 18-Hydroxycorticosterone + Reduced adrenodoxin <=> 2 H2O + Aldosterone + Oxidized adrenodoxin (rxn11980, EC 1.14.15.4, 1.14.15.5)
- NADPH + O2 + H+ + 18-Hydroxycorticosterone => 2 H2O + NADP + Aldosterone (rxn26990, EC 1.14.15.5)
- O2 + 2 H+ + 18-Hydroxycorticosterone + 2 Reduced-adrenal-ferredoxins <=> 2 H2O + Aldosterone + 2 Oxidized-adrenal-ferredoxins (rxn41844, EC 1.14.15.5)
- O2 + 2 H+ + 18-Hydroxycorticosterone + 2 Reduced adrenodoxin <=> 2 H2O + Aldosterone + 2 Oxidized adrenodoxin (rxn53015)